MNXR173225: Guanosine ribohydrolase

Reaction: guanosine (MNXM1103400) + H2O (WATER) = beta-D-ribofuranose (MNXM3548) + guanine (MNXM733114)
Mass and charge balanced.
Compounds:
- guanosine (MNXM1103400; chebi:16750), C10H13N5O5, charge 0, SMILES NC1=NC2=C(N=CN2[C@@H]2O[C@H](CO)[C@@H](O)[C@H]2O)C(=O)N1
- H2O (WATER; mnx:WATER), H2O, charge 0, SMILES [H]O[H]
- beta-D-ribofuranose (MNXM3548; chebi:47002), C5H10O5, charge 0, SMILES OC[C@H]1O[C@@H](O)[C@H](O)[C@@H]1O
- guanine (MNXM733114; chebi:16235), C5H5N5O, charge 0, SMILES NC1=NC2=C(N=CN2)C(=O)N1
EC numbers: 3.2.2.1 (purine nucleosidase)

The same reaction in each source database:
- ModelSEED rxn15229 (Guanosine ribohydrolase; IAG-NH; IAG-nucleoside hydrolase; N-D-ribosylpurine ribohydrolase; N-ribosyl purine ribohydrolase; R01677; inosine-adenosine-guanosine preferring nucleoside hydrolase; nucleosidase (misleading); nucleosidase g; nucleoside hydrolase (misleading); purine beta-ribosidase; purine nucleosidase; purine nucleoside hydrolase; purine ribonucleosidase; purine-nucleoside ribohydrolase; purine-specific nucleoside N-ribohydrolase; ribonucleoside hydrolase (misleading)): H2O + Guanosine = Guanine + beta-D-Ribofuranose
